# Protein phosphatase Slingshot homolog 3 (gene SSH3, UniProt Q8TE77, HMDBP11963, locus 11q13.2); also called SSH-like protein 3, SSH-3L, hSSH-3L

Organism: Homo sapiens
EC: 3.1.3.16, 3.1.3.48
Specific function: Protein phosphatase which may play a role in the regulation of actin filament dynamics. Can dephosphorylate and activate the actin binding/depolymerizing factor cofilin, which subsequently binds to actin filaments and stimulates their disassembly (By similarity).

## Reactions
Protein tyrosine phosphate + Water = protein tyrosine + Phosphate (experimental data)
A phosphoprotein + Water = a protein + Phosphate (experimental data)

## Pathways
Regulation of actin cytoskeleton (map04810)

## Associated metabolites
Water; Phosphate

## Gene Ontology
Biological process: peptidyl-tyrosine dephosphorylation; regulation of axonogenesis; regulation of actin polymerization or depolymerization; regulation of lamellipodium assembly
Cellular component: cytoplasm; nucleus; cytoskeleton
Molecular function: actin binding; DNA binding; protein tyrosine phosphatase activity; protein tyrosine/serine/threonine phosphatase activity